Klra16 (MGI:MGI:1351669)
GO-CAM causal activity model. Organism: Mus musculus.

Other statements:
- Klra16 (located in plasma membrane) [author statement supported by traceable reference: PMID 11290784]